Dichlorvos
Cavia porcellus, Comparative Toxicogenomics Database, MeSH D004006

Dichlorvos results in decreased activity of protein:
- ACHE (PMID 18368617)
- BCHE (PMID 1276991)

Interactions in context:
- diacetylmonoxime inhibits the reaction [Dichlorvos results in decreased activity of BCHE protein] (PMID 1276991)
